Wnt signaling pathway
Potential mechanisms underlying the Runx2 induced osteogenesis of bone marrow mesenchymal stem cells. Jiahai Xu, et al. Am J Transl Res. 2015;7(12):2527-2535. PMC4731654, F3

Wnt signaling pathway []. The Wnt-Fzd-LRP5/6 complex may recruit intracellular Dsh, inhibit GSK-β activity, and lead to the accumulation of β-catenin in cells, and then β-catenin translocates into the nucleus to activate the transcription of TCF/LEF.

Candidate Homo sapiens genes, from OCR of the figure and alias matching: LRP6, LRP5, CTNNB1
